Relations of Homo sapiens FAM66A in Comparative Toxicogenomics Database, through Pathway Commons

FAM66A is affected by cisplatin [PMID 27392435]; sunitinib [PMID 31533062].